formate assimilation into 5,10-methylenetetrahydrofolate

Organism: Arabidopsis thaliana
Source: AraCyc PMN 17

Identifier: PWY-1722
Pathway class: C1 Compound Utilization and Assimilation
Linked pathways: a 10-formyltetrahydrofolate -> 5-aminoimidazole ribonucleotide biosynthesis I; a 5,10-methylenetetrahydrofolate -> phosphopantothenate biosynthesis I -> pyrimidine deoxyribonucleotides de novo biosynthesis I
References: PMID 14645277, 2836393, 11073907

Summary:
General Background The transfer of one-carbon units is essential in several pathways of cellular metabolism. In many of these processes, one-carbon transfers are mediated by the coenzyme tetrahydrofolate (THF). Modified derivatives of THF supply the activated one-carbon units required for the biosynthesis of purines, thymidylate, L-methionine, L-histidine, (R)-pantothenate, and formylmethionyl-tRNAfmet. Various catabolic reactions generate specific one-carbon derivatives of THF, which are then interconverted between different oxidation states. The enzymes involved are EC 6.3.4.3, formate—tetrahydrofolate ligase, EC 3.5.4.9, methenyltetrahydrofolate cyclohydrolase, and EC 1.5.1.5, methylenetetrahydrofolate dehydrogenase (NADP+). In many eukaryotes (plants excluded) these three activities are catalyzed by a single trifunctional enzyme known as the C1-THF synthase. In the yeast Saccharomyces cerevisiae it has been shown that two forms of this enzyme exist - a cytosolic enzyme, and a mitochondrial enzyme [PMID 2836393]. About this pathway in methylotrophs Methylotrophic bacteria produce very large amounts of formaldehyde, which serves as a central intermediate in biosynthesis. It has been suggested that the formaldehyde concentration in the cytoplasm of a methylotroph would rise to 100mM in less than 1 minute if formaldehyde consumption would stop [PMID 11073907]. Several different pathways for Formaldehyde Oxidation are known in bacteria, encoded by unrelated or distantly related genes. In a pathway of major importance in methylotrophs, formaldehyde is converted to formate by enzymes that utilize the "archaea-like" cofactor tetrahydromethanopterin (H4MPT) (see formaldehyde oxidation V (H4MPT pathway)). The formate is then directed to the serine cycle for biosynthesis of metabolic building blocks. This pathway is utilized in methylotrophs for the assimilation of the formate into 5,10-methylene-tetrahydrofolate, which is fed to the serine cycle [PMID 14645277]. Note that the tetrahydrofolate-based pathway shown here is a major biosynthetic pathway, while the tetrahydromethanopterin pathway is used mostly for the generation of reducing power and ATP.

Steps:
1. a tetrahydrofolate + ATP + formate <=> a 10-formyltetrahydrofolate + ADP + phosphate (EC 6.3.4.3; FORMATETHFLIG-RXN)
   enzyme: formate--tetrahydrofolate ligase, encoded by AT2G12200, AT2G12280
   enzyme: formate-tetrahydrofolate ligase, encoded by AT1G50480; evidence: PMID 1644815, 12668769. Note: The spinach 10-formyl-THF synthetase sequence [PMID 1644815] was used to screen the Arabidopsis dbEST to select an N-terminal sequence homolog to the spinach sequence. Finally a cDNA was isolated containing an amino acid sequence conserved in other 10-formyl-THF synthetases. Unlike in other eukaryotes, where a trifunctional enzyme (C1-THF-synthase) converts 10-formyl-THF to 5,10-methylene-THF, plants have been shown to possess a monofunctional 10-formyl-THF synthetase. Furthermore, it has been demonstrated that the C1-THF synthase/SHMT pathway (which includes the 10-formyl-THF synthetase) in Arabidopsis can compensate for deficiency of serine when the primary glycine decarboxylase complex/serine hydroxymethyltransferase (GDC/SHMT) pathway is disturbed [PMID 12668769]. The 10-formyl-THF synthetase isolated from pea exhibited a strong preference for polyglutamylated substrates. The affinity increased significantly from mono (Km = 40 uM) to pentaglutamylated THF (Km = 3 uM).
   enzyme: 10-formyltetrahydrofolate synthetase, encoded by AT1G50480; evidence: PMID 1644815, 12668769. Note: The spinach 10-formyl-THF synthetase sequence [PMID 1644815] was used to screen the Arabidopsis dbEST to select an N-terminal sequence homolog to the spinach sequence. Finally a cDNA was isolated containing an amino acid sequence conserved in other 10-formyl-THF synthetases. Unlike in other eukaryotes, where a trifunctional enzyme (C1-THF-synthase) converts 10-formyl-THF to 5,10-methylene-THF, plants have been shown to possess a monofunctional 10-formyl-THF synthetase. Furthermore, it has been demonstrated that the C1-THF synthase/SHMT pathway (which includes the 10-formyl-THF synthetase) in Arabidopsis can compensate for deficiency of serine when the primary glycine decarboxylase complex/serine hydroxymethyltransferase (GDC/SHMT) pathway is disturbed [PMID 12668769]. The 10-formyl-THF synthetase isolated from pea exhibited a strong preference for polyglutamylated substrates. The affinity increased significantly from mono (Km = 40 uM) to pentaglutamylated THF (Km = 3 uM).
2. a 10-formyltetrahydrofolate + H+ <=> a 5,10-methenyltetrahydrofolate + H2O (EC 3.5.4.9; METHENYLTHFCYCLOHYDRO-RXN)
   enzyme: methenyltetrahydrofolate cyclohydrolase, encoded by AT3G12290, AT4G00620, AT4G00600, AT2G38660
3. a 5,10-methenyltetrahydrofolate + NADPH <=> a 5,10-methylenetetrahydrofolate + NADP+ (EC 1.5.1.5; METHYLENETHFDEHYDROG-NADP-RXN)
   enzyme: methylenetetrahydrofolate dehydrogenase (NADP(+)), encoded by AT3G12290, AT4G00620, AT4G00600, AT2G38660

Genes (7): AT2G12200, THFS, AT2G12280, AT3G12290, EMB3127, AT4G00600, AT2G38660
